Relations between molecules in a Homo sapiens pathway from INOH.
The pairs below are inferred automatically from reactions and complexes. Any citations are for those, not for the pair itself. Where INOH names a whole class, such as kinases, every member is listed, tested or not.

- Found in complexes with one another: SOS1, SPRY1.
- Found in complexes with one another: SOS2, SPRY1.

Genes (3): SOS1, SOS2, SPRY1

Pathway: Negative feedback regulation of FGF8 signaling by Sprouty1 (Xenopus) ( FGF signaling pathway )